ZNF362 (Homo sapiens): relations recorded in Comparative Toxicogenomics Database
Pathway Commons computed the links between genes from records about chemicals. Many just mean that two genes share a chemical or a treatment in the cited papers.

ZNF362 has its expression controlled by NOG [PMID 27188386].
ZNF362 is affected by 2-methylcholine [PMID 21179406]; Delta(9)-tetrahydrocannabinol [PMID 29691375]; FR900359 [PMID 37730182]; N(alpha)-methyl-L-tryptophan [PMID 31054353]; Resveratrol [PMID 23557933]; S-(1,2-dichlorovinyl)-L-cysteine [PMID 35811015]; aflatoxin B1 [PMID 22100608, 27153756]; aristolochic acid A [PMID 33212167]; azathioprine [PMID 22623647]; benzo[a]pyrene [PMID 21632981, 22316170, 26238291, 27901495, 32234424]; bisphenol A [PMID 25047013]; butanal [PMID 26079696]; cadmium atom [PMID 35301059]; caffeine [PMID 35688186]; calcitriol [PMID 16002434]; copper(II) sulfate [PMID 19549813]; coumarin [PMID 35688186]; cyclosporin A [PMID 20106945, 25562108]; dorsomorphin [PMID 27188386]; hydrogen peroxide [PMID 20044591]; lipopolysaccharide [PMID 35811015]; methylarsonous acid [PMID 23487506]; paracetamol [PMID 22230336]; quercetin [PMID 21632981]; rigosertib [PMID 22351695].
ZNF362 is affected by sodium arsenite [PMID 30528433]; temozolomide [PMID 31758290]; urethane [PMID 28818685]; valproic acid [PMID 23179753, 24935251, 25979313, 26272509, 27188386, 28001369 and 1 more].